TNKS1BP1: pathway-derived functional interactions
Reactome functional interaction network. Organism: Homo sapiens.

TNKS1BP1 acts on [catalysis, same complex, shared input] EIF4A1, EIF4A2, EIF4A3, EIF4B, EIF4E, EIF4G1, PABPC1, PAIP1.
TNKS1BP1 is functionally linked, without direction, to [same complex, shared input] BTG2, BTG4, PABPN1L, ZFP36L2.
TNKS1BP1 is functionally linked, without direction, to [same complex] CNOT1, CNOT10, CNOT11, CNOT2, CNOT3, CNOT4, CNOT6, CNOT6L, CNOT7, CNOT8, CNOT9.